Organism: Trypanosoma brucei brucei (strain 927/4 GUTat10.1)

Sub-pathway: protein N(6)-(lipoyl)lysine from octanoyl-[acyl-carrier-protein]
Step 2 of 2: Lipoyl synthase, mitochondrial, gene Tb10.61.1530, UniProt Q388A7, EC 2.8.1.8
  [[Fe-S] cluster scaffold protein carrying a second [4Fe-4S](2+) cluster] + N(6)-octanoyl-L-lysyl-[protein] + 2 oxidized [2Fe-2S]-[ferredoxin] + 2 S-adenosyl-L-methionine + 4 H(+) = [[Fe-S] cluster scaffold protein] + N(6)-[(R)-dihydrolipoyl]-L-lysyl-[protein] + 4 Fe(3+) + 2 hydrogen sulfide + 2 5'-deoxyadenosine + 2 L-methionine + 2 reduced [2Fe-2S]-[ferredoxin] [RHEA:16585]
  Cofactors: [4Fe-4S] cluster
  Location: Mitochondrion
  Function: Catalyzes the radical-mediated insertion of two sulfur atoms into the C-6 and C-8 positions of the octanoyl moiety bound to the lipoyl domains of lipoate-dependent enzymes, thereby converting the octanoylated domains into lipoylated derivatives.
  Evidence for the pathway: by sequence model

Pathway: protein lipoylation via endogenous pathway (protein modification) in Trypanosoma brucei brucei (strain 927/4 GUTat10.1).
